CMKLR1 (chemerin chemokine-like receptor 1)
Homo sapiens, PhosphoSitePlus regulatory sites

Protein type: GPCR, family 1; Membrane protein, integral; Membrane protein, multi-pass; Receptor, GPCR
UniProt: Q99788

Modified sites with a known effect (4):
- T255 phosphorylation: QRNRLAKtKKPFKII | domain 7tm_1 | function: receptor internalization, induced | PMID 24658352
- Y316 phosphorylation: SCMNPILyVFMGQDF | domain 7tm_1; TM | function: receptor internalization, induced | PMID 24658352
- S345 phosphorylation: LSEDTGHsSYPSHRS | function: receptor internalization, induced | PMID 24658352
- S349 phosphorylation: TGHSSYPsHRSFTKM | function: receptor internalization, induced | PMID 24658352
